Regulon: Glycine regulon
Organism: Xanthobacter autotrophicus Py2
Source: RegPrecise 3
Regulator type: RNA regulatory element
Size: 5 genes in 1 operons
Method: comparative genomics reconstruction; positions are relative to the first gene's start codon
Biological process: Glycine metabolism
Effector: Glycine
Regulator family: RF00504
Regulog: Glycine - Rhizobiales

Regulated operons:
- gcvT-gcvH-NGR_b19840-gcvP1-gcvP2. Element: GACGATCCCTGCGGG... at -314 (score 48.2); AATCTCTGGAAAGCA... at -216 (score 38.3). Genes: gcvT (Xaut_2201): Aminomethyltransferase (glycine cleavage system T protein) (EC 2.1.2.10); gcvH (Xaut_2200): Glycine cleavage system H protein; NGR_b19840 (Xaut_2199): OsmC/Ohr family protein; gcvP1 (Xaut_2198): Glycine dehydrogenase [decarboxylating] (glycine cleavage system P1 protein) (EC 1.4.4.2); gcvP2 (Xaut_2197): Glycine dehydrogenase [decarboxylating] (glycine cleavage system P2 protein) (EC 1.4.4.2).
